Text mining of the figure suggests these Homo sapiens genes: DHFR, SHMT1, MTHFR

Caption: Overview of One-Carbon Metabolism. One carbon metabolism, which includes the folate and methionine cycles, involves (1) reduction of folic acid by dihydrofolate reductase (DHFR) to dihydrofolate (DHF) and then to (2) tetrahydrofolate (THF). THF is a central molecule in this pathway, involved in the synthesis of (3) 5,10-methylene-THF, which is crucial for (4) deoxythymidylate (dTMP) synthesis (via thymidylate synthase, TS) and ultimately (5) DNA synthesis. 5,10-Methylene-THF also serves (6) as a one-carbon unit donor in de novo purine synthesis and is converted to (7) 5-methyl-THF by methylenetetrahydrofolate reductase (MTHFR). (8) Serine hydroxymethyltransferase 1 (SHMT1), assisted by vitamin B6, interconverts serine and glycine simultaneously, interconverting THF and 5,10-methylene-THF. (9) Methionine synthase (MS), aided by vitamin B12, regenerates methionine from homocysteine with the help of a methyl group donated by 5-methyl-THF that is simultaneously converted to THF. Methionine can be further converted to (10) S-adenosylmethionine (SAM), which is a universal methyl group donor in multiple biological processes including the (11) methylation of histones and cytosine residues in DNA. One-carbon metabolism enzymes are targets for chemotherapeutics: (12) methotrexate (MTX) inhibits DHFR, and (13) 5-fluorouracil (5-FU) inhibits TS. Red font: micronutrients. Created in BioRender. Arczewska, K. (2025) https://BioRender.com/0x2ez7c (accessed on 16 June 2025)
Paper: The Influence of Micronutrients and Environmental Factors on Thyroid DNA Integrity. Katarzyna D. Arczewska, et al. Nutrients. 2025 Jul;17(13). PMC12251246, F3
Pathway figure: One-Carbon Metabolism
